Oxidative Phosphorylation in Escherichia coli ATCC 8739
Subsystem of iEcolC_1368, a genome-scale metabolic model of Escherichia coli ATCC 8739. It holds 49 reactions and 93 genes.

1. ATP synthase (four protons for one ATP) (periplasm) (ATPS4rpp), EC 3.6.3.14
   ADP [cytosol] + 4 H+ [periplasm] + Phosphate [cytosol] ⇌ ATP [cytosol] + H2O [cytosol] + 3 H+ [cytosol]
   Genes: ((EcolC_4258 and EcolC_4257 and EcolC_4256) and (EcolC_4263 and EcolC_4262 and EcolC_4261 and EcolC_4260 and EcolC_4259) and EcolC_4255) or ((EcolC_4258 and EcolC_4257 and EcolC_4256) and (EcolC_4263 and EcolC_4262 and EcolC_4261 and EcolC_4260 and EcolC_4259))

2. Cytochrome oxidase bd (ubiquinol-8: 2 protons) (periplasm) (CYTBDpp)
   2 H+ [cytosol] + 0.5 O2 [cytosol] + Ubiquinol-8 [cytosol] → H2O [cytosol] + 2 H+ [periplasm] + Ubiquinone-8 [cytosol]
   Genes: (EcolC_2618 and EcolC_2617) or (EcolC_2923 and EcolC_2922)

3. Cytochrome oxidase bo3 (ubiquinol-8: 4 protons) (periplasm) (CYTBO3_4pp)
   4 H+ [cytosol] + 0.5 O2 [cytosol] + Ubiquinol-8 [cytosol] → H2O [cytosol] + 4 H+ [periplasm] + Ubiquinone-8 [cytosol]
   Genes: EcolC_3204 and EcolC_3203 and EcolC_3202 and EcolC_3201

4. Gamma-butyrobetainyl-CoA: carnitine CoA transferase (CRNBTCT), EC 2.8.3.21
   Gamma-butyrobetainyl-CoA + L-Carnitine ⇌ L-Carnitinyl-CoA + Gamma-butyrobetaine  (cytosol)
   Genes: EcolC_3617

5. Carnitine-CoA racemase (CRNCAR), EC 5.1.1
   L-Carnitinyl-CoA ⇌ D-carnitinyl-CoA  (cytosol)
   Genes: EcolC_3619

6. Crotonobetainyl-CoA: carnitine CoA transferase (CRNCBCT), EC 2.8.3.21
   L-Carnitine + Crotonobetainyl-CoA ⇌ L-Carnitinyl-CoA + Crotonobetaine  (cytosol)
   Genes: EcolC_3617

7. Carnityl-CoA dehydratse (CRNCDH), EC 4.2.1.149
   L-Carnitinyl-CoA ⇌ Crotonobetainyl-CoA + H2O  (cytosol)
   Genes: EcolC_3619

8. Crotonobetaine-CoA Ligase (CTBTCAL2)
   ATP + CoA + Crotonobetaine → ADP + Crotonobetainyl-CoA + Phosphate  (cytosol)
   Genes: EcolC_3618

9. Carnitine-CoA Ligase (CRNCAL2)
   ATP + CoA + L-Carnitine → ADP + L-Carnitinyl-CoA + Phosphate  (cytosol)
   Genes: EcolC_3618

10. D-Carnitine-CoA Ligase (CRNDCAL2)
   ATP + CoA + D-Carnitine → ADP + D-carnitinyl-CoA + Phosphate  (cytosol)
   Genes: EcolC_3618

11. Formate dehydrogenase (quinone-8) (periplasm) (FDH4pp)
   Formate [periplasm] + 2 H+ [cytosol] + Ubiquinone-8 [cytosol] → CO2 [periplasm] + H+ [periplasm] + Ubiquinol-8 [cytosol]
   Genes: (EcolC_4126 and EcolC_4125 and EcolC_2183) or (EcolC_2183 and EcolC_2182 and EcolC_2181)

12. Glycerol-3-phosphate dehydrogenase (ubiquinone-8) (G3PD5)
   Glycerol 3-phosphate + Ubiquinone-8 → Dihydroxyacetone phosphate + Ubiquinol-8  (cytosol)
   Genes: (EcolC_1410 and EcolC_1409 and EcolC_1408) or EcolC_0288

13. Glucose dehydrogenase (ubiquinone-8 as acceptor) (periplasm) (GLCDpp)
   D-Glucose [periplasm] + H2O [periplasm] + Ubiquinone-8 [cytosol] → D-Gluconate [periplasm] + H+ [periplasm] + Ubiquinol-8 [cytosol]
   Genes: EcolC_3535 or EcolC_2805

14. Hydrogenase (ubiquinone-8: 2 protons) (periplasm) (HYD1pp)
   Hydrogen [cytosol] + 2 H+ [cytosol] + Ubiquinone-8 [cytosol] → 2 H+ [periplasm] + Ubiquinol-8 [cytosol]
   Genes: (EcolC_2625 and hyaB and EcolC_2622) or (EcolC_0699 and EcolC_0698 and EcolC_0697 and EcolC_0696) or (EcolC_0993 and EcolC_0992 and EcolC_0991 and EcolC_0990 and EcolC_0989 and EcolC_0988)

15. NADH dehydrogenase (ubiquinone-8 & 3 protons) (periplasm) (NADH16pp), EC 1.6.5.3
   4 H+ [cytosol] + NADH [cytosol] + Ubiquinone-8 [cytosol] → 3 H+ [periplasm] + NAD+ [cytosol] + Ubiquinol-8 [cytosol]
   Genes: EcolC_1376 and EcolC_1375 and EcolC_1374 and EcolC_1373 and EcolC_1372 and EcolC_1371 and EcolC_1370 and EcolC_1369 and EcolC_1368 and EcolC_1367 and EcolC_1366 and EcolC_1365 and EcolC_1364

16. Nitrate reductase (Ubiquinol-8) (periplasm) (NO3R1pp)
   2 H+ [cytosol] + Nitrate [cytosol] + Ubiquinol-8 [cytosol] → H2O [cytosol] + 2 H+ [periplasm] + Nitrite [cytosol] + Ubiquinone-8 [cytosol]
   Genes: (EcolC_2191 and EcolC_2190 and EcolC_2189 and EcolC_2188) or (EcolC_2399 and EcolC_2398 and EcolC_2397 and EcolC_2396)

17. Nitrite Reductase (NADH) (NTRIR2x), EC 1.7.1.4, 1.7.1.15
   5 H+ + 3 NADH + Nitrite → 2 H2O + 3 NAD+ + Ammonium  (cytosol)
   Genes: EcolC_0347 and EcolC_0346

18. NADH dehydrogenase (ubiquinone-8 ) (NADH5)
   H+ + NADH + Ubiquinone-8 → NAD+ + Ubiquinol-8  (cytosol)
   Genes: EcolC_2492

19. NADPH Quinone Reductase (Ubiquinone-8) (NADPHQR2)
   H+ + NADPH + Ubiquinone-8 → NADP+ + Ubiquinol-8  (cytosol)
   Genes: EcolC_0669

20. NAD transhydrogenase (NADTRHD), EC 1.6.1.3, 1.6.1.2, 1.6.1.1
   NAD+ + NADPH → NADH + NADP+  (cytosol)
   Genes: EcolC_4054 or (EcolC_2028 and EcolC_2027)

21. L-Lactate dehydrogenase (ubiquinone) (L_LACD2), EC 1.1.2.3
   L-Lactate + Ubiquinone-8 → Pyruvate + Ubiquinol-8  (cytosol)
   Genes: EcolC_0103 or (EcolC_3316 and EcolC_3315 and EcolC_3314)

22. Pyruvate oxidase (POX)
   H2O + Pyruvate + Ubiquinone-8 → Acetate + CO2 + Ubiquinol-8  (cytosol)
   Genes: EcolC_2725

23. Polyphosphate kinase (PPK2)
   ATP + Diphosphate ⇌ ADP + Inorganic triphosphate  (cytosol)
   Genes: EcolC_1175

24. Polyphosphate kinase (PPK)
   ATP + Phosphate ⇌ ADP + Diphosphate  (cytosol)
   Genes: EcolC_1175

25. D-lactate dehydrogenase (LDH_D2)
   D-Lactate + Ubiquinone-8 → Pyruvate + Ubiquinol-8  (cytosol)
   Genes: EcolC_1514

26. Quinol monooxygenase (Ubiquinol-8) (QMO2)
   2 O2 + Ubiquinol-8 → 2 H+ + 2 Superoxide anion + Ubiquinone-8  (cytosol)
   Genes: EcolC_0668

27. Succinate dehydrogenase (irreversible) (SUCDi)
   Ubiquinone-8 + Succinate → Fumarate + Ubiquinol-8  (cytosol)
   Genes: EcolC_2934 and EcolC_2933 and EcolC_2932 and EcolC_2931

28. NAD(P) transhydrogenase (periplasm) (THD2pp), EC 1.6.1.1
   2 H+ [periplasm] + NADH [cytosol] + NADP+ [cytosol] → 2 H+ [cytosol] + NAD+ [cytosol] + NADPH [cytosol]
   Genes: EcolC_2028 and EcolC_2027

29. Thioredoxin reductase (NADPH) (TRDR), EC 1.8.1.9, 1.6.4.5
   H+ + NADPH + Oxidized thioredoxin → NADP+ + Reduced thioredoxin  (cytosol)
   Genes: (EcolC_4222 and EcolC_2708) or (EcolC_2708 and EcolC_1095)

30. Cytochrome oxidase bd (menaquinol-8: 2 protons) (periplasm) (CYTBD2pp)
   2 H+ [cytosol] + Menaquinol 8 [cytosol] + 0.5 O2 [cytosol] → H2O [cytosol] + 2 H+ [periplasm] + Menaquinone 8 [cytosol]
   Genes: EcolC_2618 and EcolC_2617

31. Formate Dehydrogenase (menaquinone-8) (periplasm) (FDH5pp)
   Formate [periplasm] + 2 H+ [cytosol] + Menaquinone 8 [cytosol] → CO2 [periplasm] + H+ [periplasm] + Menaquinol 8 [cytosol]
   Genes: (EcolC_2183 and EcolC_2182 and EcolC_2181) or (EcolC_4126 and EcolC_4125 and EcolC_2183)

32. Dimethyl sulfoxide reductase (Menaquinol 8) (DMSOR1)
   Dimethyl sulfoxide + Menaquinol 8 → Dimethyl sulfide + H2O + Menaquinone 8  (cytosol)
   Genes: EcolC_2043 and EcolC_2042 and EcolC_2041 and EcolC_2040

33. Glycerol-3-phosphate dehydrogenase (menaquinone-8) (G3PD6)
   Glycerol 3-phosphate + Menaquinone 8 → Dihydroxyacetone phosphate + Menaquinol 8  (cytosol)
   Genes: EcolC_1410 and EcolC_1409 and EcolC_1408

34. Nitrate reductase (Menaquinol-8) (periplasm) (NO3R2pp)
   2 H+ [cytosol] + Menaquinol 8 [cytosol] + Nitrate [cytosol] → H2O [cytosol] + 2 H+ [periplasm] + Menaquinone 8 [cytosol] + Nitrite [cytosol]
   Genes: (EcolC_2191 and EcolC_2190 and EcolC_2189 and EcolC_2188) or (EcolC_2399 and EcolC_2398 and EcolC_2397 and EcolC_2396)

35. Hydrogenase (menaquinone8: 2 protons) (periplasm) (HYD2pp)
   Hydrogen [cytosol] + 2 H+ [cytosol] + Menaquinone 8 [cytosol] → 2 H+ [periplasm] + Menaquinol 8 [cytosol]
   Genes: (EcolC_2625 and hyaB and EcolC_2622) or (EcolC_0699 and EcolC_0698 and EcolC_0697 and EcolC_0696)

36. Quinol monooxygenase (menaquinol 8) (QMO3)
   Menaquinol 8 + 2 O2 → 2 H+ + Menaquinone 8 + 2 Superoxide anion  (cytosol)
   Genes: EcolC_0668

37. NADH dehydrogenase (menaquinone-8 & 0 protons) (NADH10)
   H+ + Menaquinone 8 + NADH → Menaquinol 8 + NAD+  (cytosol)
   Genes: EcolC_2492

38. Trimethylamine N-oxide reductase (menaquinol 8) (TMAOR1)
   H+ + Menaquinol 8 + Trimethylamine N-oxide → H2O + Menaquinone 8 + Trimethylamine  (cytosol)
   Genes: EcolC_2043 and EcolC_2042 and EcolC_2041 and EcolC_2040

39. NADH dehydrogenase (menaquinone-8 & 3 protons) (periplasm) (NADH17pp), EC 1.6.5.3
   4 H+ [cytosol] + Menaquinone 8 [cytosol] + NADH [cytosol] → 3 H+ [periplasm] + Menaquinol 8 [cytosol] + NAD+ [cytosol]
   Genes: EcolC_1376 and EcolC_1375 and EcolC_1374 and EcolC_1373 and EcolC_1372 and EcolC_1371 and EcolC_1370 and EcolC_1369 and EcolC_1368 and EcolC_1367 and EcolC_1366 and EcolC_1365 and EcolC_1364

40. Trimethylamine N-oxide reductase (menaquinol 8) (periplasm) (TMAOR1pp)
   H+ [periplasm] + Menaquinol 8 [cytosol] + Trimethylamine N-oxide [periplasm] → H2O [periplasm] + Menaquinone 8 [cytosol] + Trimethylamine [periplasm]
   Genes: EcolC_2599 and EcolC_2598

41. NADPH Quinone Reductase (Menaquinone-8) (NADPHQR3)
   H+ + Menaquinone 8 + NADPH → Menaquinol 8 + NADP+  (cytosol)
   Genes: EcolC_0669

42. Dimethyl sulfoxide reductase (Menaquinol 8) (periplasm) (DMSOR1pp)
   Dimethyl sulfoxide [periplasm] + Menaquinol 8 [cytosol] → Dimethyl sulfide [periplasm] + H2O [periplasm] + Menaquinone 8 [cytosol]

43. L-Lactate dehydrogenase (menaquinone) (L_LACD3), EC 1.1.2.3
   L-Lactate + Menaquinone 8 → Menaquinol 8 + Pyruvate  (cytosol)
   Genes: EcolC_0103 or (EcolC_3316 and EcolC_3315 and EcolC_3314)

44. Glycerol-3-phosphate dehydrogenase (demethylmenaquinone-8) (G3PD7), EC 1.1.99.5
   2-Demethylmenaquinone 8 + Glycerol 3-phosphate → 2-Demethylmenaquinol 8 + Dihydroxyacetone phosphate  (cytosol)
   Genes: EcolC_1410 and EcolC_1409 and EcolC_1408

45. Trimethylamine N-oxide reductase (demethylmenaquinol 8) (periplasm) (TMAOR2pp)
   2-Demethylmenaquinol 8 [cytosol] + H+ [periplasm] + Trimethylamine N-oxide [periplasm] → 2-Demethylmenaquinone 8 [cytosol] + H2O [periplasm] + Trimethylamine [periplasm]
   Genes: EcolC_2599 and EcolC_2598

46. Hydrogenase (Demethylmenaquinone-8: 2 protons) (periplasm) (HYD3pp), EC 1.18.99.1
   2-Demethylmenaquinone 8 [cytosol] + Hydrogen [cytosol] + 2 H+ [cytosol] → 2-Demethylmenaquinol 8 [cytosol] + 2 H+ [periplasm]
   Genes: (EcolC_2625 and hyaB and EcolC_2622) or (EcolC_0699 and EcolC_0698 and EcolC_0697 and EcolC_0696)

47. NADH dehydrogenase (demethylmenaquinone-8 & 3 protons) (periplasm) (NADH18pp), EC 1.6.5.3
   2-Demethylmenaquinone 8 [cytosol] + 4 H+ [cytosol] + NADH [cytosol] → 2-Demethylmenaquinol 8 [cytosol] + 3 H+ [periplasm] + NAD+ [cytosol]
   Genes: EcolC_1376 and EcolC_1375 and EcolC_1374 and EcolC_1373 and EcolC_1372 and EcolC_1371 and EcolC_1370 and EcolC_1369 and EcolC_1368 and EcolC_1367 and EcolC_1366 and EcolC_1365 and EcolC_1364

48. NADH dehydrogenase (demethylmenaquinone-8 & 0 protons) (NADH9)
   2-Demethylmenaquinone 8 + H+ + NADH → 2-Demethylmenaquinol 8 + NAD+  (cytosol)
   Genes: EcolC_2492

49. NADPH Quinone Reductase (2-Demethylmenaquinone-8) (NADPHQR4)
   2-Demethylmenaquinone 8 + H+ + NADPH → 2-Demethylmenaquinol 8 + NADP+  (cytosol)
   Genes: EcolC_0669

Genes: EcolC_4258, EcolC_4257, EcolC_4256, EcolC_4263, EcolC_4262, EcolC_4261, EcolC_4260, EcolC_4259, EcolC_4255, EcolC_2618, EcolC_2617, EcolC_2923, EcolC_2922, EcolC_3204, EcolC_3203, EcolC_3202, EcolC_3201, EcolC_3617, EcolC_3618, EcolC_3619, EcolC_4126, EcolC_4125, EcolC_2183, EcolC_2182, EcolC_2181, EcolC_1410, EcolC_1409, EcolC_1408, EcolC_0288, EcolC_3535, EcolC_2805, EcolC_2043, EcolC_2042, EcolC_2041, EcolC_2040, EcolC_2625, hyaB, EcolC_2622, EcolC_0699, EcolC_0698, EcolC_0697, EcolC_0696, EcolC_0993, EcolC_0992, EcolC_0991, EcolC_0990, EcolC_0989, EcolC_0988, EcolC_2492, EcolC_1376, EcolC_1375, EcolC_1374, EcolC_1373, EcolC_1372, EcolC_1371, EcolC_1370, EcolC_1369, EcolC_1368, EcolC_1367, EcolC_1366, EcolC_1365, EcolC_1364, EcolC_2191, EcolC_2190, EcolC_2189, EcolC_2188, EcolC_2399, EcolC_2398, EcolC_2397, EcolC_2396, EcolC_0669, EcolC_4054, EcolC_2028, EcolC_2027, EcolC_0103, EcolC_3316, EcolC_3315, EcolC_3314, EcolC_0347, EcolC_0346, EcolC_1175, EcolC_2725, EcolC_1514, EcolC_0668, EcolC_2934, EcolC_2933, EcolC_2932, EcolC_2931, EcolC_2599, EcolC_2598, EcolC_4222, EcolC_2708, EcolC_1095